Fructose-bisphosphate aldolase (gene FBA1, UniProt Q9URB4, HMDBP13215); also called FBP aldolase, FBPA, 37 kDa major allergen, Fructose-1,6-bisphosphate aldolase, IgE-binding allergen

Organism: Candida albicans SC5314
EC: 4.1.2.13
Specific function: Catalyzes the aldol condensation of dihydroxyacetone phosphate (DHAP or glycerone-phosphate) with glyceraldehyde 3-phosphate (G3P) to form fructose 1,6-bisphosphate (FBP) in gluconeogenesis and the reverse reaction in glycolysis.
Domains: F_bP_aldolase (PF01116)

Pathways
Biosynthesis of amino acids (map01230); Biosynthesis of secondary metabolites (map01110); Carbon metabolism (map01200); Fructose and mannose metabolism (map00051); glycolysis; Glycolysis / Gluconeogenesis (map00010); Methane metabolism (map00680); Pentose phosphate pathway (map00030)

Gene Ontology
Biological process: induction by symbiont of host defense response; interaction with host; glycolysis; gluconeogenesis
Cellular component: hyphal cell wall; cell surface; plasma membrane; cytosol; fungal-type cell wall
Molecular function: fructose-bisphosphate aldolase activity; zinc ion binding

References
PMID 15123810, PMID 17419877, PMID 24025428